Relations of Homo sapiens CA8 in Comparative Toxicogenomics Database, through Pathway Commons
Pathway Commons computed the links between genes from records about chemicals. Many just mean that two genes share a chemical or a treatment in the cited papers.

CA8 has its expression controlled by NOG [PMID 27188386]; TGFB1 [PMID 30165855].
CA8 is affected by 17beta-estradiol [PMID 25321415, 30165855]; 3-methylcholanthrene [PMID 20348232]; N(alpha)-methyl-L-tryptophan [PMID 31054353]; S-(1,2-dichlorovinyl)-L-cysteine [PMID 35811015]; aflatoxin B1 [PMID 22100608, 30157460]; all-trans-retinoic acid [PMID 18230668, 33167477]; benzo[a]pyrene [PMID 21714911, 22178795, 27901495]; bisphenol A [PMID 25181051, 27685785]; cyclosporin A [PMID 20106945]; dorsomorphin [PMID 27188386]; ethylparaben [PMID 37690743]; hydralazine [PMID 17183730]; lead(0) [PMID 28903495]; lipopolysaccharide [PMID 35811015]; medroxyprogesterone acetate [PMID 20843944]; panobinostat [PMID 26272509, 27188386]; paracetamol [PMID 26690555]; phenylmercury acetate [PMID 26272509, 27188386]; silicon dioxide [PMID 23806026, 25895662]; sunitinib [PMID 31533062]; tert-butyl hydroperoxide [PMID 15336504]; trichostatin A [PMID 15901671, 24935251]; triclosan [PMID 30510588]; valproic acid [PMID 15901671, 17183730, 23179753, 24383497, 24935251, 25979313 and 3 more].
CA8 is in a complex with AHR.